somaliensene A synthase
Rhea reaction RHEA:78279

Enzyme classification: EC 4.2.3.216, somaliensene A synthase
Equation: (2E,6E,10E,14E)-geranylfarnesyl diphosphate = somaliensene A + diphosphate
Left side:
- (2E,6E,10E,14E)-geranylfarnesyl diphosphate [all-trans-pentaprenyl diphosphate(3−)]: CHEBI:57907; formula C25H41O7P2, charge -3; SMILES CC(C)=CCC/C(C)=C/CC/C(C)=C/CC/C(C)=C/CC/C(C)=C/COP(=O)([O-])OP(=O)([O-])[O-]
Right side:
- somaliensene A: CHEBI:209271; formula C25H40, charge 0; SMILES CC(C)=CCC/C(C)=C/CC/C(C)=C/CC[C@]1(C)[C@H]2CC=C(C)[C@@H]1C2
- diphosphate [diphosphate(3−)]: CHEBI:33019; formula HO7P2, charge -3; SMILES O=P([O-])([O-])OP(=O)([O-])O
Reaction SMILES (left to right): CC(C)=CCC/C(C)=C/CC/C(C)=C/CC/C(C)=C/CC/C(C)=C/COP(=O)([O-])OP(=O)([O-])[O-]>>CC(C)=CCC/C(C)=C/CC/C(C)=C/CC[C@]1(C)[C@H]2CC=C(C)[C@@H]1C2.O=P([O-])([O-])OP(=O)([O-])O
Status: approved, chemically balanced.
Cross-references: MetaCyc RXN-24173; KEGG R13231

Enzymes curated in Swiss-Prot (1 proteins, 1 organisms):
- Streptomyces somaliensis (strain ATCC 33201 / DSM 40738 / JCM 12659 / KCTC 9044 / NCTC 11332 / NRRL B-12077 / IP 733): stsC, Somaliensene A/B synthase (P0DXD5; physiological direction left-to-right; experimental; PMID:29553734)

Literature: PMID:29553734
